A KEGG ortholog group

Pathways
Homologous recombination (map03440)

Functional classification
KEGG Orthology (KO) > Brite Hierarchies > Protein families: genetic information processing > DNA repair and recombination proteins
DNA repair and recombination proteins > Prokaryotic type > DSBR (double strand breaks repair) > HR (homologous recombination) > RecFOR pathway proteins
DNA repair and recombination proteins > Prokaryotic type > DSBR (double strand breaks repair) > NHEJ (non-homologous end-joining) > SHDIR (short-homology-dependent illegitimate recombination) > RecET pathway

This ortholog is DNA repair protein RecO (recombination protein O).
KEGG ortholog K03584
Symbol: recO

Genes in model organisms
Escherichia coli K-12 MG1655: recO
Bacillus subtilis subsp. subtilis 168: recO
Mycobacterium tuberculosis H37Rv: recO
Pseudomonas aeruginosa PAO1: recO
Synechocystis sp. PCC 6803: slr0181

Cross-references
COG: COG1381

References
Chow KH and Courcelle J. RecO acts with RecF and RecR to protect and maintain replication forks blocked by UV-induced DNA damage in Escherichia coli. J Biol Chem 279:3492-6 (2004) doi:10.1074/jbc.M311012200
